Reaction class: C5a-C6a:N1b+*-*+O6a:C1a+O5a-C1a+O6a
KEGG reaction class RC00300 (atom-type changes at the reaction centre, the different atoms and the matched atoms)

Substrate-product pairs
- Acetate / N-Acetyl-D-glucosamine
- Acetate / N-Acetyl-D-glucosamine 6-phosphate
- Acetate / N-Acetylornithine
- Acetate / Chitin
- Acetate / N8-Acetylspermidine
- Acetate / N-Acetyl-L-aspartate
- Acetate / N-Acetyl-beta-alanine
- Acetate / 2-(Acetamidomethylene)succinate
- Acetate / N-Acetyl-D-glucosaminylphosphatidylinositol
- Acetate / N-Acetylputrescine
- Acetate / N6-Acetyl-L-lysine
- Acetate / 4-Acetamidobutanoate
- Acetate / N-Acetylarylalkylamine
- Acetate / 5-Acetamidopentanoate
- Acetate / 4-Acetamidobutanoyl-CoA
- Acetate / N6-Acetyl-LL-2,6-diaminoheptanedioate
- Acetate / Peptidoglycan(N-acetyl-D-glucosamine)
- Acetate / 2-(Hydroxymethyl)-3-(acetamidomethylene)succinate
- Acetate / UDP-3-O-(3-hydroxytetradecanoyl)-N-acetylglucosamine
- Acetate / 6-Acetamido-2-oxohexanoate
- Acetate / S-Substituted N-acetyl-L-cysteine
- Acetate / N-Acetyl-D-galactosamine 6-phosphate
- Acetate / N-(2-Phenylethyl)-acetamide
- Acetate / N-Acetylpuromycin
- Acetate / Acetylhydrazine
- Acetate / N-Acetyl-L-citrulline
- Acetate / 2'-N-Acetylparomamine
- Acetate / 2'''-N-Acetyl-6'''-deamino-6'''-hydroxyneomycin C
- Acetate / N-Acetylbialaphos
- Acetate / 1-O-(2-Acetamido-2-deoxy-alpha-D-glucopyranosyl)-1D-myo-inositol
- Acetate / N(alpha)-Acetyl-L-2,4-diaminobutyrate
- Acetate / 2'''-N-Acetyl-6'''-deamino-6'''-hydroxyparomomycin II
- Acetate / Poly[(1->4)-beta-D-glucuronosyl-(1->4)-N-acetyl-alpha-D-glucosaminyl]

Reactions
- N6-Acetyl-L-lysine + H2O <=> Acetate + L-Lysine (R00458)
- N-Acetyl-L-aspartate + H2O <=> Acetate + L-Aspartate (R00488)
- N-Acetylornithine + H2O <=> Acetate + L-Ornithine (R00669)
- N-Acetyl-beta-alanine + H2O <=> Acetate + beta-Alanine (R00909)
- N-Acetylputrescine + H2O <=> Acetate + Putrescine (R01156)
- N-Acetyl-D-glucosamine + H2O <=> D-Glucosamine + Acetate (R01200)
- 2-(Acetamidomethylene)succinate + 2 H2O <=> Acetate + Succinate semialdehyde + Ammonia + CO2 (R01649)
- 4-Aminobutanoate + Acetate <=> 4-Acetamidobutanoate + H2O (R01987)
- N-Acetyl-D-glucosamine 6-phosphate + H2O <=> D-Glucosamine 6-phosphate + Acetate (R02059)
- 5-Acetamidopentanoate + H2O <=> Acetate + 5-Aminopentanoate (R02276)
- Chitin + n H2O <=> Chitosan + n Acetate (R02333)
- N6-Acetyl-LL-2,6-diaminoheptanedioate + H2O <=> Acetate + LL-2,6-Diaminoheptanedioate (R02733)
- N-Acetyl-D-glucosaminylphosphatidylinositol + H2O <=> 6-(alpha-D-Glucosaminyl)-1-phosphatidyl-1D-myo-inositol + Acetate (R03482)
- 4-Acetamidobutanoyl-CoA + H2O <=> Acetate + 4-Aminobutanoyl-CoA (R04056)
- 6-Acetamido-2-oxohexanoate + H2O <=> Acetate + 6-Amino-2-oxohexanoate (R04174)
- 2-(Hydroxymethyl)-3-(acetamidomethylene)succinate + 2 H2O <=> Acetate + 2-(Hydroxymethyl)-4-oxobutanoate + Ammonia + CO2 (R04397)
- UDP-3-O-(3-hydroxytetradecanoyl)-N-acetylglucosamine + H2O <=> UDP-3-O-(3-hydroxytetradecanoyl)-D-glucosamine + Acetate (R04587)
- N-Acetylarylalkylamine + H2O <=> Arylalkylamine + Acetate (R04727)
- N-Acetyl-D-galactosamine 6-phosphate + H2O <=> D-Galactosamine 6-phosphate + Acetate (R05168)
- N-Acetylpuromycin + H2O <=> Puromycin + Acetate (R05677)
- N8-Acetylspermidine + H2O <=> Acetate + Spermidine (R07300)
- N-(2-Phenylethyl)-acetamide + H2O <=> Phenethylamine + Acetate (R07301)
- N-Acetylbialaphos + H2O <=> Bialaphos + Acetate (R08876)
- 2'-N-Acetylparomamine + H2O <=> Paromamine + Acetate (R08895)
- 2'''-N-Acetyl-6'''-deamino-6'''-hydroxyneomycin C + H2O <=> 6'''-Deamino-6'''-hydroxyneomycin C + Acetate (R08901)
- N-Acetyl-L-citrulline + H2O <=> Acetate + L-Citrulline (R09107)
- 1-O-(2-Acetamido-2-deoxy-alpha-D-glucopyranosyl)-1D-myo-inositol + H2O <=> 1-O-(2-Amino-2-deoxy-alpha-D-glucopyranosyl)-1D-myo-inositol + Acetate (R09651)
- Peptidoglycan(N-acetyl-D-glucosamine) + n H2O <=> Peptidoglycan-D-glucosamine + n Acetate (R09721)
- N(alpha)-Acetyl-L-2,4-diaminobutyrate + H2O <=> L-2,4-Diaminobutanoate + Acetate (R09801)
- S-Substituted N-acetyl-L-cysteine + H2O <=> S-Substituted L-cysteine + Acetate (R10553)
- 2'''-N-Acetyl-6'''-deamino-6'''-hydroxyparomomycin II + H2O <=> 6'''-Deamino-6'''-hydroxyparomomycin II + Acetate (R11283)
- Acetylhydrazine + H2O <=> Hydrazine + Acetate (R11903)
- Poly[(1->4)-beta-D-glucuronosyl-(1->4)-N-acetyl-alpha-D-glucosaminyl] + H2O <=> Heparosan D-glucuronate + Acetate (R13046)

Orthologs
- aspartoacylase [EC:3.5.1.15] (K01437)
- acetylornithine deacetylase [EC:3.5.1.16] (K01438)
- N-acetylglucosamine-6-phosphate deacetylase [EC:3.5.1.25] (K01443)
- chitin deacetylase [EC:3.5.1.41] (K01452)
- N-acetylgalactosamine-6-phosphate deacetylase [EC:3.5.1.-] (K02079)
- UDP-3-O-[3-hydroxymyristoyl] N-acetylglucosamine deacetylase [EC:3.5.1.108] (K02535)
- heparan sulfate N-deacetylase/N-sulfotransferase NDST1 [EC:3.5.1.- 2.8.2.8] (K02576)
- heparan sulfate N-deacetylase/N-sulfotransferase NDST2 [EC:3.5.1.- 2.8.2.8] (K02577)
- heparan sulfate N-deacetylase/N-sulfotransferase NDST3 [EC:3.5.1.- 2.8.2.8] (K02578)
- heparan sulfate N-deacetylase/N-sulfotransferase NDST4 [EC:3.5.1.- 2.8.2.8] (K02579)
- N-acetyldiaminopimelate deacetylase [EC:3.5.1.47] (K05823)
- N-acetylpuromycin N-acetylhydrolase (K12636)
- phosphinothricin tripeptide acetyl hydrolase (K12915)
- 2'-N-acetylparomamine deacetylase [EC:3.5.1.112] (K13551)
- aminoacylase [EC:3.5.1.14] (K14677)
- N2-acetyl-L-2,4-diaminobutanoate deacetylase [EC:3.5.1.125] (K15784)
- UDP-3-O-[3-hydroxymyristoyl] N-acetylglucosamine deacetylase / 3-hydroxyacyl-[acyl-carrier-protein] dehydratase [EC:3.5.1.108 4.2.1.59] (K16363)
- 2'-N-acetylparomamine deacetylase / 2'''-acetyl-6'''-hydroxyneomycin deacetylase [EC:3.5.1.112 3.5.1.113] (K17078)
- 2-(acetamidomethylene)succinate hydrolase [EC:3.5.1.29] (K18614)
- deacetylase [EC:3.5.1.-] (K20583)
